Modeling tissue‐relevant Caenorhabditis elegans metabolism at network, pathway, reaction, and metabolite levels
Modeling tissue‐relevant Caenorhabditis elegans metabolism at network, pathway, reaction, and metabolite levels. Lutfu Safak Yilmaz, et al. Mol Syst Biol. 2020 Oct;16(10):e9649. PMC7537831, Figure 1

Computational pipeline to predict tissue function using tissue‐level gene expression data.Cartoon outlining the update of the C. elegans metabolic network model. GPR, gene‐protein‐reaction association.Conceptual overview of integration of iCEL1314 with four categories of genes: highly, moderately, lowly, and rarely expressed. The predicted flux state in a tissue is a flux distribution that trails reactions associated with highly expressed genes in that tissue, while avoiding those associated with lowly expressed and rarely expressed genes. Circles and arrows indicate metabolites and reactions, respectively. Black arrows show flux, with thicker arrows indicating higher flux. Boxes depict enzymes encoded by genes that have expression levels indicated by color. Dashed arrows indicate reactions with no flux in the preliminary flux distribution stage according to Fig B but are then detected as latent reactions and are forced to carry flux when possible (see text for details).To derive tissue‐relevant metabolic network functions, a gene expression dataset obtained with single‐cell RNA‐seq of L2 animals was used (Cao et al, ). Single‐cell data were combined by the authors to provide high‐quality gene expression data for the seven tissues shown.Distribution of metabolic genes in iCEL1314 in different expression categories in each individual tissue and in all tissues combined, with colors as in (B). For the combination of data, the union set of highly expressed genes and the intersection set of rarely and lowly expressed genes are illustrated with corresponding colors. One gene which was lowly expressed in some tissues and rarely expressed in others is not shown in the combined data.

Text mining of the figure suggests these Homo sapiens genes: GANAB, CAMP
